EC 1.1.2.10: lanthanide-dependent methanol dehydrogenase (BRENDA) (part 3 of 3)
Reaction: methanol + 2 oxidized cytochrome cL = formaldehyde + 2 reduced cytochrome cL

Function:
- XoxF is encoded in an operon alongside genes encoding a c-type cytochrome, XoxG, the physiological electron acceptor for XoxF, as well as a periplasmic solute binding protein (SBP) XoxJ. The crystal structure of XoxJ reveals general architectures similar to classic SBPs, except it exhibits an exceptionally large cavity, putatively for substrate binding, as well as a beta-sheet missing several strands; Methylorubrum extorquens [Featherston 2021]
- evolution (XoxJ are predicted to be members of the periplasmic binding protein (PBP) family); Methylorubrum extorquens [Featherston 2019]
- evolution (XoxJ, encoded by the core Ln-MDH operon, is a member of the periplasmic (or solute) binding protein (PBP or SBP) family); Methylorubrum extorquens [Featherston 2021]
- malfunction (xoxF is required for the expression of mxaF in Methylobacterium aquaticum 22A, since xoxF deletion mutants are not able to grow in the presence of calcium); Methylobacterium aquaticum [Picone 2019]
- metabolism (XoxF is the preferred enzyme for methanol oxidation, even when calcium is present in 100fold higher concentrations than lanthanide); Methylotuvimicrobium buryatense [Picone 2019]
- metabolism (the enzyme is involved in methanol oxidation. XoxF1 is capable of formaldehyde oxidation in vivo and in vitro and alleviates formaldehyde toxicity in formaldehyde oxidation-pathway mutants but in the absence of the NADH-producing pathways, it cannot solely support methanol growth); Methylobacterium aquaticum [Yanpirat 2020]
- metabolism (xoxF is required for the expression of mxaF in Methylobacterium aquaticum 22A, since xoxF deletion mutants are not able to grow in the presence of calcium); Methylobacterium aquaticum [Picone 2019]
- metabolism the enzyme participates in the methanol oxidation pathway MAFF 211645; Bradyrhizobium sp. [Pastawan 2020]
- physiological function (lanthanide (Ln)-dependent methanol dehydrogenases (MDHs) have been recently shown to be widespread in methylotrophic bacteria. Along with the core MDH protein, XoxF, these systems comprise two other proteins, XoxG (a c-type cytochrome) and XoxJ (a periplasmic binding protein of unknown function) in methyltroph, Methylobacterium extorquens strain AM1. In contrast to results obtained via an artificial assay system, assays of XoxFs metallated with LaIII, CeIII, and NdIII using their physiological electron acceptor, XoxG, display Ln-independent activities, the Km for XoxG markedly increases from La to Nd. This result suggests that XoxG's redox properties are tuned specifically for lighter Lns in XoxF, an interpretation supported by the unusually low reduction potential of XoxG (+172 mV). The reduction potential of isolated XoxG measured may reasonably approximate the potential of the cytochrome in complex with XoxF); Methylorubrum extorquens [Featherston 2019]
- physiological function (lanthanoid-dependent methanol dehydrogenase (Eu-MDH) from the acidophilic verrucomicrobial methanotroph Methylacidiphilum fumariolicum SolV has its own physiological cytochrome cGJ electron acceptor. Eu-MDH harbours a redox active 2,7,9-tricarboxypyrroloquinoline quinone (PQQ) cofactor which is non-covalently bound but coordinates trivalent lanthanoid elements including Eu3+. Eu-MDH and the cytochrome are co-adsorbed with the biopolymer chitosan and cast onto a mercaptoundecanol (MU) monolayer modified Au working electrode. Cyclic voltammetry of cytochrome cGJ reveals a well-defined quasi-reversible FeIII/II redox couple at +255 mV versus normal hydrogen electrode (NHE) at pH 7.5, and this response is pH independent. The reversible one-electron response of the cytochrome cGJ transforms into a sigmoidal catalytic wave in the presence of Eu-MDH and its substrates (methanol or formaldehyde). The catalytic current is pH-dependent, and pH 7.3 is optimal); Methylacidiphilum fumariolicum [Kalimuthu 2019]
- physiological function (the enzyme contributes to lanthanide-dependent methanol growth); Methylorubrum extorquens [Vu 2016]

Expression:
- MAFF 211645 induced by methanol/lanthanide (up-regulated); Bradyrhizobium sp. [Pastawan 2020]
- up-regulated (overexpression of xoxF at higher calcium concentrations compared to lanthanides); Methylorubrum extorquens [Picone 2019]

Localisation:
- periplasm; Methylorubrum extorquens, Bradyrhizobium sp., Methylotenera mobilis, Methylacidiphilum fumariolicum, Methylomonas sp. LW13, Methylobacterium aquaticum, Methylotuvimicrobium buryatense [Vu 2016, Picone 2019, Featherston 2021]

Source tissue:
- culture condition:methanol-grown cell; Bradyrhizobium diazoefficiens, Methylotenera mobilis, Methylomonas sp. LW13, Methylobacterium aquaticum, Methylorubrum extorquens [Wang 2019, Huang 2018, Masuda 2018, Nakagawa 2012]
- culture condition:succinate-grown cell; Methylobacterium aquaticum, Methylorubrum extorquens [Masuda 2018, Nakagawa 2012]

Variants:
- D320A (mutant enzyme does not bind La3+. Asp320 is needed for in vivo catalytic function, in vitro activity, and La3+x02 coordination); Methylorubrum extorquens [Good 2020]
- W200F (site directed mutagenesis, the variant of XoxJ does not bind cofactor PQQ in contrast to the wild-type enzyme); Methylorubrum extorquens [Featherston 2019]

Subunits:
- XoxF is encoded in an operon alongside genes encoding a c-type cytochrome, XoxG, the physiological electron acceptor for XoxF, as well as a periplasmic solute binding protein (SBP) XoxJ; Methylorubrum extorquens [Featherston 2021]
- x * 28600, recombinant XoxJ with cleaved signal peptide, SDS-PAGE; Methylorubrum extorquens [Featherston 2021]
- x * 29783, CytcGJ with heme c, mass spectrometry, x * 25000, CytcGJ with heme c, SDS-PAGE; Methylacidiphilum fumariolicum [Versantvoort 2019b]
- homodimer; Methylotenera mobilis, Methylomonas sp. LW13, Bradyrhizobium sp., Methylacidiphilum fumariolicum, Methylorubrum extorquens, Methylobacterium aquaticum, Methylotuvimicrobium buryatense [Huang 2018, Picone 2019]
- homodimer (2 * 60000, SDS-PAGE); Methylacidiphilum fumariolicum [Pol 2014]
- homodimer (2 * 61000, SDS-PAGE); Methylorubrum extorquens [Nakagawa 2012]
- homodimer (2 * 63000, SDS-PAGE); Methylobacterium radiotolerans [Hibi 2011]
- homodimer (2 * 63502, MALDI-TOF mass spectrometry); Methylacidiphilum fumariolicum [Pol 2014]
- homodimer (2 * 63586, calculated from amino acid sequence); Methylacidiphilum fumariolicum [Pol 2014]
- homodimer (2 * 64000, SDS-PAGE); Bradyrhizobium diazoefficiens [Wang 2019]
- homodimer (2 * 66000, SDS-PAGE); Methylotuvimicrobium buryatense [Deng 2018]
- homodimer (2 * 67200, calculated from amino acid sequence); Methylotuvimicrobium buryatense [Deng 2018]
- homodimer (x * 61000, SDS-PAGE); Methylorubrum extorquens [Good 2016]

Molecular weight:
- 117000 Da (gel filtration); Methylorubrum extorquens [Nakagawa 2012]
- 120000 Da (gel filtration); Methylobacterium radiotolerans [Hibi 2011]
- 126400 Da (SEC-MALS); Methylorubrum extorquens [Good 2016]
- 127000 Da (gel filtration); Methylacidiphilum fumariolicum [Pol 2014]
- 127900 Da (calculated from amino acid sequence); Methylomonas sp. LW13 [Huang 2018]
- 129400 Da (subtype XoxF4-1, calculated from amino acid sequence); Methylotenera mobilis [Huang 2018]
- 131700 Da (subtype XoxF4-2, calculated from amino acid sequence); Methylotenera mobilis [Huang 2018]
- 136000 Da (calculated from SAXS data); Bradyrhizobium diazoefficiens [Wang 2019]

pH optimum:
- 7; Methylacidiphilum fumariolicum, Bradyrhizobium sp., Methylotenera mobilis, Methylomonas sp. LW13, Methylorubrum extorquens, Methylobacterium aquaticum, Methylotuvimicrobium buryatense [Pol 2014, Picone 2019]
- 7 (assay at); Methylacidiphilum fumariolicum, Methylorubrum extorquens [Versantvoort 2019b, Featherston 2021]
- 7.3; Methylacidiphilum fumariolicum [Kalimuthu 2019]
- 8.5 (subtype XoxF4-2); Methylotenera mobilis [Huang 2018]
- 9; Bradyrhizobium diazoefficiens, Methylomonas sp. LW13, Methylotenera mobilis [Wang 2019, Huang 2018, Huang 2021]
- 9 (dye-linked assay at); Methylorubrum extorquens [Featherston 2021]
- 9 (subtype XoxF4-1); Methylotenera mobilis [Huang 2018]
- 9-9.5; Sinorhizobium meliloti, Methylorubrum extorquens, Bradyrhizobium diazoefficiens, Methylomonas sp. LW13, Methyloversatilis discipulorum, Grimontia marina, Rhodovulum kholense, Tistlia consotensis [Huang 2021]

pH range:
- 7.5-9.5 (the enzyme shows more than 50% activity between pH 7.5 and 9.5); Methylotenera mobilis [Huang 2018]

Temperature optimum:
- 22 °C (assay at room temperature); Methylorubrum extorquens [Featherston 2021]
- 30 °C (assay at); Methylorubrum extorquens [Featherston 2019]
- 35 °C; Bradyrhizobium diazoefficiens [Wang 2019]
- 45 °C (assay at); Methylacidiphilum fumariolicum [Versantvoort 2019b, Kalimuthu 2019]
- 60 °C; Methylacidiphilum fumariolicum [Pol 2014]

Storage:
- 0-25°C, the enzyme loses approximately 50% of its activity within 24 h whether maintained, on ice, in pH 8.0, pH 8.5, or pH 9.0 Tris buffer supplemented with dithiothreitol and glycerol; Methylotenera mobilis, Methylomonas sp. LW13 [Huang 2018]

Crystal structure:
- crystal structures of XoxF1, one with and another without pyrroloquinoline quinone, both with La3+x02 bound in the active-site region and coordinated by Asp320; Methylorubrum extorquens [Good 2020]
- hanging drop vapor diffusion method, using 22% (w/v) PEG 8000, 0.2 M NaCl; Methylacidiphilum fumariolicum [Pol 2014]
- purified wild-type XoxJ, X-ray diffraction structure determination and analysis at 2.27 A resolution, single-wavelength anomalous diffraction method, molecular replacement method and modeling, soaking of PQQ into XoxJ crystals is unsuccessful; Methylorubrum extorquens [Featherston 2019]
- sitting drop vapor diffusion method, using 0.2 M magnesium acetate, 0.1 M sodium cacodylate, pH 6.5, and 20% (w/v) PEG 8000; Methylotuvimicrobium buryatense [Deng 2018]

Cloning:
- expressed in Escherichia coli Top10 cells; Methylorubrum extorquens [Good 2016]
- expression in Methylobacterium extorquens AM1; Sinorhizobium meliloti, Methylomonas sp. LW13, Rhodovulum kholense, Tistlia consotensis [Huang 2021]
- expression in Methylotenera mobilis JLW8; Methylotenera mobilis [Huang 2021]
- expression Methylobacterium extorquens AM1; Methylorubrum extorquens, Bradyrhizobium diazoefficiens, Methyloversatilis discipulorum, Grimontia marina [Huang 2021]
- gene xoxF, recombinant enzyme expression in Methylorubrum extorquens strain AM1 and in Escherichia coli. gene xoxJ, recombinant expression in Escherichia coli strain BL21(DE3); Methylorubrum extorquens [Featherston 2021]
- gene xoxJ, recombinant expression in Escherichia coli; Methylorubrum extorquens [Featherston 2019]

Purification:
- ammonium sulfate precipitation, Toyopearl butyl-650S column chromatography and HiTrap column chromatography; Bradyrhizobium diazoefficiens [Wang 2019]
- Hi-Trap SP HP Sepharose column chromatography and Mono S column chromatography; Methylorubrum extorquens [Nakagawa 2012]
- HiTrap SP Sepharose column chromatography and Mono S column chromatography; Methylobacterium radiotolerans [Hibi 2011]
- Ni-NTA agarose column chromatography; Methylotenera mobilis, Methylomonas sp. LW13 [Huang 2018]
- Ni-NTA column chromatography; Methylorubrum extorquens [Good 2016]
- Ni-NTA resin column chromatography; Methylomonas sp. LW13 [Zheng 2018]
- recombinant enzyme from Methylorubrum extorquens strain AM1 and from Escherichia coli, periplasmic extraction is easier in Escherichia coli than in Methylorubrum extorquens, by ammonium sulfate fractionation, cation exchange and hydrophobic interaction chromatography, and desalting gel filtration. Recombinant XoxJ from Escherichia coli strain BL21(DE3) periplasm by anion exchange chromatography, gel filtration, hydrophobic interaction chromatography, and ultrafiltration, followed by gel filtration, and cleavage of the signal peptide; Methylorubrum extorquens [Featherston 2021]
- recombinant wild-type XoxJ from Escherichia coli by anion exchange and hydrophobic interaction chromatography, and gel filtration. Native subunit XoxF is purified by ammonium sulfate fractionation, cation exchange chromatography, and gel filtration; Methylorubrum extorquens [Featherston 2019]
- Source 15Q anion exchange column chromatography and Superdex S200 gel filtration; Methylotuvimicrobium buryatense [Deng 2018]
- SP Sepharose column chromatography and Superdex 75 gel filtration; Methylacidiphilum fumariolicum [Versantvoort 2019a]
- SP-Sepharose column chromatography; Methylacidiphilum fumariolicum [Pol 2014]

Names used:
- Ce-MDH; Methylacidiphilum fumariolicum [Bogart 2015, Prejano 2017]
- Ce-XoxF; Methylorubrum extorquens [Featherston 2019]
- Ce3+-dependent XoxF1-MDH; Methylacidiphilum fumariolicum [De Simone 2018]
- cerium-dependent methanol dehydrogenase; Methylacidiphilum fumariolicum [Bogart 2015]
- Eu-MDH; Methylacidiphilum fumariolicum [Lumpe 2018, Kalimuthu 2019]
- exaF; Methylorubrum extorquens [Good 2016, Good 2019]
- La-XoxF; Methylorubrum extorquens [Featherston 2019]
- La2+-MDH-like protein; Methylobacterium radiotolerans [Hibi 2011]
- La3+-dependent MDH; Methylorubrum extorquens [Nakagawa 2012]
- La3+-dependent methanol dehydrogenase; Methylorubrum extorquens [Nakagawa 2012]
- La3+-induced methanol dehydrogenase-like protein; Methylobacterium radiotolerans [Hibi 2011]
- lanthanide-dependent alcohol dehydrogenase; Methylotenera mobilis, Methylomonas sp. LW13, Methylorubrum extorquens [Huang 2018, Good 2019]
- lanthanide-dependent MDH; Methylorubrum extorquens, Methylacidiphilum fumariolicum, Methylotuvimicrobium buryatense, Methylobacterium aquaticum [Featherston 2019, Pol 2014, Chu 2016, Masuda 2018]
- lanthanide-dependent MeDH; Methylorubrum extorquens [Vu 2016]
- lanthanide-dependent methanol dehydrogenase; Methylorubrum extorquens, Methylomonas sp. LW13 [Featherston 2019, Zheng 2018]
- lanthanide-dependent quinoid alcohol dehydrogenase; Methylacidiphilum fumariolicum [McSkimming 2018]
- lanthanide-dependent XoxF-type MDH; Methylacidiphilum fumariolicum [Versantvoort 2019b]
- lanthanide-dependent XoxF-type methanol dehydrogenase; Methylacidiphilum fumariolicum [Versantvoort 2019a, Versantvoort 2019b]
- lanthanidedependent XoxF-MDH; Methylacidiphilum fumariolicum [McSkimming 2018]
- lanthanides-dependent MDH; Bradyrhizobium diazoefficiens [Wang 2019]
- lanthanoid-dependent methanol dehydrogenase; Methylacidiphilum fumariolicum [Kalimuthu 2019]
- Ln-dependent EtDH; Methylorubrum extorquens [Good 2019]
- Ln-dependent ethanol dehydrogenase; Methylorubrum extorquens [Good 2019]
- Ln-dependent MDH; Methylorubrum extorquens, Methylacidiphilum fumariolicum [Featherston 2019, Lumpe 2018]
- Ln-dependent MetDH; Methylorubrum extorquens [Good 2019]
- Ln-dependent methanol dehydrogenase; Methylorubrum extorquens [Featherston 2019, Good 2019]
- Ln-MDH; Methylacidiphilum fumariolicum [Lumpe 2018, Pol 2014]
- methanol dehydrogenase; Methylobacterium radiotolerans, Methylorubrum extorquens [Hibi 2011, Featherston 2021]
- Nd-XoxF; Methylorubrum extorquens [Featherston 2019]
- pyrroloquinoline quinone ethanol dehydrogenase; Methylorubrum extorquens [Good 2016]
- quinoprotein ethanol dehydrogenase; Methylorubrum extorquens [Good 2016]
- XoxF; Methylorubrum extorquens, Bradyrhizobium diazoefficiens, Methylotuvimicrobium buryatense, Methylomonas sp. LW13, Methylobacterium aquaticum, Bradyrhizobium sp., Methylacidiphilum fumariolicum [Featherston 2019, Wang 2019, Chu 2016, Deng 2018, Zheng 2018, Masuda 2018, Picone 2019, Jahn 2020, Featherston 2021]
- XoxF dehydrogenase; Methylacidiphilum fumariolicum [McSkimming 2018]
- XoxF MAFF 211645; Bradyrhizobium sp. [Pastawan 2020]
- XoxF methanol dehydrogenase; Methylacidiphilum fumariolicum [Bogart 2015]
- XoxF-MDH; Novimethylophilus kurashikiensis, Methylacidiphilum fumariolicum [Lv 2018, Versantvoort 2019b]
- XoxF-type MDH; Methylacidiphilum fumariolicum, Methylomonas sp. LW13, Methylobacterium aquaticum [Pol 2014, Zheng 2018, Masuda 2018]
- XoxF-type methanol dehydrogenase; Methylacidiphilum fumariolicum, Methylorubrum extorquens, Hyphomicrobium zavarzinii, Methyloferula stellata, Methylotenera mobilis, Methylibium petroleiphilum, Advenella kashmirensis, Methylobacterium sp. GXF4, Hyphomicrobium sp., Hyphomicrobium denitrificans, Hyphomicrobium nitrativorans, Bradyrhizobium sp., Mesorhizobium sp. LSJC280B00, Methyloceanibacter caenitepidi, Candidatus Filomicrobium marinum, Methyloceanibacter stevinii, Rhodobacter sp. SW2, Paracoccus yeei, Rhodospirillales bacterium [Prejano 2017, Wang 2020, Roszczenko-Jasinska 2021]
- xoxF1; Methylobacterium aquaticum, Methylorubrum extorquens [Masuda 2018, Nakagawa 2012, Good 2019, Picone 2019, Good 2020, Yanpirat 2020]
- XoxF4-1; Methylotenera mobilis [Picone 2019, Huang 2021]
- XoxF4-1 (subtype, dominant type in nature); Methylotenera mobilis [Huang 2018]
- XoxF4-2; Methylotenera mobilis [Picone 2019, Huang 2021]
- XoxF4-2 (subtype); Methylotenera mobilis [Huang 2018]
- XoxF5; Methylomonas sp. LW13, Sinorhizobium meliloti, Bradyrhizobium diazoefficiens, Methyloversatilis discipulorum, Grimontia marina, Rhodovulum kholense, Tistlia consotensis [Huang 2018, Picone 2019, Huang 2021]
- XoxF5-1; Methylorubrum extorquens [Huang 2021]
- XoxF5-2; Methylorubrum extorquens [Huang 2021]
- XoxF5-type MDH; Bradyrhizobium diazoefficiens [Wang 2019]
- XoxFMDH; Methylacidiphilum fumariolicum [Versantvoort 2019a]
- XoxFMeDH; Methylorubrum extorquens [Vu 2016]
- XoxJ; Methylorubrum extorquens [Featherston 2019, Featherston 2021]

Organism:
- no activity in eukaryotes [De Simone 2019]

References:
[Good 2016] Good, N.M.; Vu, H.N.; Suriano, C.J.; Subuyuj, G.A.; Skovran, E.; Martinez-Gomez, N.C. Pyrroloquinoline quinone ethanol dehydrogenase in Methylobacterium extorquens AM1 extends lanthanide-dependent metabolism to multicarbon substrates (2016), J. Bacteriol., 198, 3109-3118 .
[Versantvoort 2019a] Versantvoort, W.; Pol, A.; Daumann, L.J.; Larrabee, J.A.; Strayer, A.H.; Jetten, M.S.M.; van Niftrik, L.; Reimann, J.; Op den Camp, H.J.M. Characterization of a novel cytochrome cGJ as the electron acceptor of XoxF-MDH in the thermoacidophilic methanotroph Methylacidiphilum fumariolicum SolV (2019), Biochim. Biophys. Acta Proteins Proteom., 1867, 595-603 .
[Featherston 2019] Featherston, E.R.; Rose, H.R.; McBride, M.J.; Taylor, E.M.; Boal, A.K.; Cotruvo, J.A. Biochemical and structural characterization of XoxG and XoxJ and their roles in lanthanide-dependent methanol dehydrogenase activity (2019), ChemBioChem, 20, 2360-2372 .
[Bogart 2015] Bogart, J.A.; Lewis, A.J.; Schelter, E.J. DFT study of the active site of the XoxF-type natural, cerium-dependent methanol dehydrogenase enzyme (2015), Chemistry, 21, 1743-1748 .
[Prejano 2017] Prejano, M.; Marino, T.; Russo, N. How can methanol dehydrogenase from Methylacidiphilum fumariolicum work with the alien CeIII ion in the active center? A theoretical study (2017), Chemistry, 23, 8652-8657 .
[Lumpe 2018] Lumpe, H.; Pol, A.; Op den Camp, H.J.M.; Daumann, L.J. Impact of the lanthanide contraction on the activity of a lanthanide-dependent methanol dehydrogenase - a kinetic and DFT study (2018), Dalton Trans., 47, 10463-10472 .
[Pol 2014] Pol, A.; Barends, T.R.; Dietl, A.; Khadem, A.F.; Eygensteyn, J.; Jetten, M.S.; Op den Camp, H.J. Rare earth metals are essential for methanotrophic life in volcanic mudpots (2014), Environ. Microbiol., 16, 255-264 .
[Lv 2018] Lv, H.; Sahin, N.; Tani, A. Isolation and genomic characterization of Novimethylophilus kurashikiensis gen. nov. sp. nov., a new lanthanide-dependent methylotrophic species of Methylophilaceae (2018), Environ. Microbiol., 20, 1204-1223 .
[Wang 2019] Wang, L.; Suganuma, S.; Hibino, A.; Mitsui, R.; Tani, A.; Matsumoto, T.; Ebihara, A.; Fitriyanto, N.A.; Pertiwiningrum, A.; Shimada, M.; Hayakawa, T.; Nakagawa, T. Lanthanide-dependent methanol dehydrogenase from the legume symbiotic nitrogen-fixing bacterium Bradyrhizobium diazoefficiens strain USDA110 (2019), Enzyme Microb. Technol., 130, 109371 .
[Huang 2018] Huang, J.; Yu, Z.; Chistoserdova, L. Lanthanide-dependent methanol dehydrogenases of XoxF4 and XoxF5 clades are differentially distributed among methylotrophic bacteria and they reveal different biochemical properties (2018), Front. Microbiol., 9, 1366 .
[De Simone 2018] De Simone, G.; Polticelli, F.; Aime, S.; Ascenzi, P. Lanthanides-based catalysis in eukaryotes (2018), IUBMB Life, 70, 1067-1075 .
[De Simone 2019] De Simone, G.; Polticelli, F.; Aime, S.; Ascenzi, P. No lanthanides-based catalysis in eukaryotes (2019), IUBMB Life, 71, 398-399 .
[McSkimming 2018] McSkimming, A.; Cheisson, T.; Carroll, P.J.; Schelter, E.J. Functional synthetic model for the lanthanide-dependent quinoid alcohol dehydrogenase active site (2018), J. Am. Chem. Soc., 140, 1223-1226 .
[Vu 2016] Vu, H.N.; Subuyuj, G.A.; Vijayakumar, S.; Good, N.M.; Martinez-Gomez, N.C.; Skovran, E. Lanthanide-dependent regulation of methanol oxidation systems in Methylobacterium extorquens AM1 and their contribution to methanol growth (2016), J. Bacteriol., 198, 1250-1259 .
[Chu 2016] Chu, F.; Lidstrom, M.E. XoxF acts as the predominant methanol dehydrogenase in the type I methanotroph Methylomicrobium buryatense (2016), J. Bacteriol., 198, 1317-1325 .
[Deng 2018] Deng, Y.W.; Ro, S.Y.; Rosenzweig, A.C. Structure and function of the lanthanide-dependent methanol dehydrogenase XoxF from the methanotroph Methylomicrobium buryatense 5GB1C (2018), J. Biol. Inorg. Chem., 23, 1037-1047 .
[Hibi 2011] Hibi, Y.; Asai, K.; Arafuka, H.; Hamajima, M.; Iwama, T.; Kawai, K. Molecular structure of La3+-induced methanol dehydrogenase-like protein in Methylobacterium radiotolerans (2011), J. Biosci. Bioeng., 111, 547-549 .
[Zheng 2018] Zheng, Y.; Huang, J.; Zhao, F.; Chistoserdova, L. Physiological effect of XoxG(4) on lanthanide-dependent methanotrophy (2018), mBio, 9, e02430-17 .
[Masuda 2018] Masuda, S.; Suzuki, Y.; Fujitani, Y.; Mitsui, R.; Nakagawa, T.; Shintani, M.; Tani, A. Lanthanide-dependent regulation of methylotrophy in Methylobacterium aquaticum strain 22A (2018), mSphere, 3, e00462-17 .
[Nakagawa 2012] Nakagawa, T.; Mitsui, R.; Tani, A.; Sasa, K.; Tashiro, S.; Iwama, T.; Hayakawa, T.; Kawai, K. A catalytic role of XoxF1 as La3+-dependent methanol dehydrogenase in Methylobacterium extorquens strain AM1 (2012), PLoS ONE, 7, e50480 .
[Good 2019] Good, N.M.; Moore, R.S.; Suriano, C.J.; Martinez-Gomez, N.C. Contrasting in vitro and in vivo methanol oxidation activities of lanthanide-dependent alcohol dehydrogenases XoxF1 and ExaF from Methylobacterium extorquens AM1 (2019), Sci. Rep., 9, 4248 .
[Versantvoort 2019b] Versantvoort, W.; Pol, A.; Daumann, L.J.; Larrabee, J.A.; Strayer, A.H.; Jetten, M.S.M.; van Niftrik, L.; Reimann, J.; Op den Camp, H.J.M. Characterization of a novel cytochrome cGJ as the electron acceptor of XoxF-MDH in the thermoacidophilic methanotroph Methylacidiphilum fumariolicum SolV (2019), Biochim. Biophys. Acta, 1867, 595-603 .
[Kalimuthu 2019] Kalimuthu, P.; Daumann, L.J.; Pol, A.; Op den Camp, H.J.M.; Bernhardt, P.V. Electrocatalysis of a europium-dependent bacterial methanol dehydrogenase with its physiological electron-acceptor cytochrome cGJ (2019), Chemistry, 25, 8760-8768 .
[Picone 2019] Picone, N.; Op den Camp, H.J. Role of rare earth elements in methanol oxidation (2019), Curr. Opin. Chem. Biol., 49, 39-44 .
[Wang 2020] Wang, L.; Hibino, A.; Suganuma, S.; Ebihara, A.; Iwamoto, S.; Mitsui, R.; Tani, A.; Shimada, M.; Hayakawa, T.; Nakagawa, T. Preference for particular lanthanide species and thermal stability of XoxFs in Methylorubrum extorquens strain AM1 (2020), Enzyme Microb. Technol., 136, 109518 .
[Roszczenko-Jasinska 2021] Roszczenko-Jasinska, P.; Krucon, T.; Stasiuk, R.; Matlakowska, R. Occurrence of XoxF-type methanol dehydrogenases in bacteria inhabiting light lanthanide-rich shale rock (2021), FEMS Microbiol. Ecol., 97, fiaa259 .
[Good 2020] Good, N.M.; Fellner, M.; Demirer, K.; Hu, J.; Hausinger, R.P.; Martinez-Gomez, N.C. Lanthanide-dependent alcohol dehydrogenases require an essential aspartate residue for metal coordination and enzymatic function (2020), J. Biol. Chem., 295, 8272-8284 .
[Jahn 2020] Jahn, B.; Jonasson, N.S.W.; Hu, H.; Singer, H.; Pol, A.; Good, N.M.; den Camp, H.J.M.O.; Martinez-Gomez, N.C.; Daumann, L.J. Understanding the chemistry of the artificial electron acceptors PES, PMS, DCPIP and Wursters Blue in methanol dehydrogenase assays (2020), J. Biol. Inorg. Chem., 25, 199-212 .
[Pastawan 2020] Pastawan, V.; Suganuma, S.; Mizuno, K.; Wang, L.; Tani, A.; Mitsui, R.; Nakamura, K.; Shimada, M.; Hayakawa, T.; Fitriyanto, N.A.; Nakagawa, T. Regulation of lanthanide-dependent methanol oxidation pathway in the legume symbiotic nitrogen-fixing bacterium Bradyrhizobium sp. strain Ce-3 (2020), J. Biosci. Bioeng., 130, 582-587 .
[Featherston 2021] Featherston, E.R.; Mattocks, J.A.; Tirsch, J.L.; Cotruvo, J.A. Heterologous expression, purification, and characterization of proteins in the lanthanome (2021), Methods Enzymol., 650, 119-157 .
[Huang 2021] Huang, J.; Zheng, Y.; Groom, J.; Yu, Z.; Chistoserdova, L. Expression, purification and properties of the enzymes involved in lanthanide-dependent alcohol oxidation XoxF4, XoxF5, ExaF/PedH, and XoxG4 (2021), Methods Enzymol., 650, 81-96 .
[Yanpirat 2020] Yanpirat, P.; Nakatsuji, Y.; Hiraga, S.; Fujitani, Y.; Izumi, T.; Masuda, S.; Mitsui, R.; Nakagawa, T.; Tani, A. Lanthanide-dependent methanol and formaldehyde oxidation in Methylobacterium aquaticum strain 22A (2020), Microorganisms, 8, 822 .